CTP biosynthesis via de novo pathway in Staphylococcus aureus (strain USA300)

Class: Pyrimidine metabolism

Sub-pathway: UDP from UMP (UMPK route)
Step 1 of 1: Uridylate kinase, gene pyrH (SAUSA300_1151), UniProt Q2FHI0, EC 2.7.4.22
  UMP + ATP = UDP + ADP [RHEA:24400]
  Regulation: Allosterically activated by GTP. Inhibited by UTP.
  Location: Cytoplasm
  Function: Catalyzes the reversible phosphorylation of UMP to UDP.
  Evidence for the pathway: by sequence model

Sub-pathway: CTP from UDP
Step 2 of 2: CTP synthase, gene pyrG (SAUSA300_2081), UniProt Q2FF01, EC 6.3.4.2
  UTP + L-glutamine + ATP + H2O = CTP + L-glutamate + ADP + phosphate + 2 H(+) [RHEA:26426]
  L-glutamine + H2O = L-glutamate + NH4(+) [RHEA:15889]
  UTP + NH4(+) + ATP = CTP + ADP + phosphate + 2 H(+) [RHEA:16597]
  Regulation: Allosterically activated by GTP, when glutamine is the substrate; GTP has no effect on the reaction when ammonia is the substrate. The allosteric effector GTP functions by stabilizing the protein conformation that binds the tetrahedral intermediate(s) formed during glutamine hydrolysis. Inhibited by the product CTP, via allosteric rather than competitive inhibition.
  Evidence for the pathway: by sequence model
